AR-FOXO1 complex
Homo sapiens, CORUM

Experiments show that the androgen receptor (AR) forms a complex with FOXO1 (FKHR) and that the active androgen receptor blocks the binding of FOXO1 to its DNA response elements, leading to suppression of FOXO1’s transcriptional activity and its ability to regulate Fas ligand expression and to induce apoptosis and cell cycle arrest of prostate cancer cells.

Synonyms: AR-FKHR complex
Functions: nucleus; negative regulation of DNA-templated transcription; cellular response to steroid hormone stimulus
Drugs: Using luciferase reporter gene experiments in LNCaP cells, it was shown that (the non-FDA approved drug) Metribolone (R1881) inhibits the activity of FOXO1 (PMID: 12482965).
Cell line: DU145 cells
Purification: coimmunoprecipitation; gst pull down; electrophoretic mobility shift assay
Reference: PMID 12482965

Subunits (2):
- AR (androgen receptor): Androgen receptor
- FOXO1 (forkhead box O1): Forkhead box protein O1
